Transcriptional changes in the peripheral blood leukocytes from Brangus cattle before and after tick challenge with Rhipicephalus australis
Transcriptional changes in the peripheral blood leukocytes from Brangus cattle before and after tick challenge with Rhipicephalus australis. Emily F. Mantilla Valdivieso, et al. BMC Genomics. 2022;23:454. PMC9208207, F5

Gene expression changes in the IL-17 signalling pathway. Representation of the differentially expressed genes that were enriched in the IL-17 signalling pathway (KEGG: bta04657). Red and green boxes indicate the up- and downregulated genes in response to tick infestation, respectively. Left-side coloured box represents a gene with differential expression in the T3-vs-T0 comparison (3-week tick-exposed vs. tick-naive). Right-side coloured box represents a gene with differential expression in the T12-vs-T0 comparison (12-week tick-exposed vs. tick-naive). Fully coloured box indicates a gene that was changed in both comparisons. Blank box indicates no changes in expression. Pathway data was sourced from the KEGG database [–] and rendered with the Pathview R package

Candidate Homo sapiens genes, from OCR of the figure and alias matching: CD4, IL17RA, IL17RC, IL17RB, TRAF3, TRAF4, IL17RE, TRADD, TBK1, IKBKE, USP25, TRAF6, TRAF5, TRAF2, FADD, TAB2, TAB3, CASP8, RELA, FOS, SRSF1, ELAVL1, MAPK1, GSK3B, NFKBIA, CEBPB, IL4, CCL17, CCL11, IL13, CCL20, CCL7, CCL2, IL6, CSF3, CSF2, PTGS2, TNF, IL1B, LCN2, MMP3, MMP9, MMP13, MMP1, IL18, IFNG
